Curcumin (part 3 of 6)
Rattus norvegicus, Comparative Toxicogenomics Database, MeSH D003474

- Curcumin inhibits the reaction [Tobacco Smoke Pollution results in increased expression of IL6 protein] (PMID 34787501)
- [Sitagliptin Phosphate co-treated with Curcumin] inhibits the reaction [decamethrin results in increased expression of IL6 protein] (PMID 31454128)
- [Zinc binds to Curcumin] inhibits the reaction [Ethanol results in increased expression of IL6 mRNA] (PMID 22465177)
- Curcumin inhibits the reaction [Fructose results in increased expression of INS protein] (PMID 25268984, 26713546)
- Curcumin inhibits the reaction [Lamotrigine results in increased expression of INS1 protein] (PMID 38050455)
- Curcumin inhibits the reaction [Streptozocin results in decreased expression of INS1 protein] (PMID 23267840, 25541178)
- Curcumin inhibits the reaction [Fructose affects the phosphorylation of IRS1 protein] (PMID 26713546)
- Curcumin analog inhibits the reaction [Rotenone results in increased phosphorylation of JUN protein] (PMID 27535828)
- [Curcumin co-treated with Manganese] inhibits the reaction [Kainic Acid results in increased expression of JUN mRNA] (PMID 17827730)
- Curcumin inhibits the reaction [Carbon Tetrachloride results in increased expression of KDR mRNA] (PMID 23845850)
- Curcumin inhibits the reaction [Carbon Tetrachloride results in increased expression of KDR protein] (PMID 23845850)
- Curcumin inhibits the reaction [aristolochic acid I results in decreased expression of KEAP1 mRNA] (PMID 36037877)
- Curcumin inhibits the reaction [aristolochic acid I results in decreased expression of KEAP1 protein] (PMID 36037877)
- Curcumin inhibits the reaction [Gentamicins results in increased expression of KEAP1 mRNA] (PMID 38056816)
- [Curcumin binds to carboxymethyl-chitosan analog] which results in decreased expression of KIT protein (PMID 26612707)
- Curcumin inhibits the reaction [Cadmium Chloride results in increased export of LCN2 protein] (PMID 29421648)
- Curcumin inhibits the reaction [Gentamicins results in increased expression of LCN2 mRNA] (PMID 38056816)
- Curcumin inhibits the reaction [maleic acid results in increased secretion of LCN2 protein] (PMID 25119790)
- Curcumin inhibits the reaction [Gentamicins results in increased expression of LDHA protein] (PMID 38056816)
- Curcumin inhibits the reaction [bisphenol A results in decreased expression of LEF1 mRNA] (PMID 25963729)
- Curcumin inhibits the reaction [sodium arsenite results in decreased expression of LHB protein] (PMID 31199764)
- Curcumin inhibits the reaction [bisphenol A results in decreased expression of LRP5 mRNA] (PMID 25963729)
- Curcumin inhibits the reaction [bisphenol A results in decreased expression of LRP6 mRNA] (PMID 25963729)
- MIR206 affects the reaction [Curcumin results in increased lipidation of MAP1LC3B protein] (PMID 38764151)
- Curcumin inhibits the reaction [Corticosterone results in increased phosphorylation of MAPK1 protein] (PMID 19175364)
- Curcumin inhibits the reaction [Fructose results in increased phosphorylation of MAPK1 protein] (PMID 26713546)
- Curcumin inhibits the reaction [Lipopolysaccharides results in increased phosphorylation of MAPK1 protein] (PMID 16934299)
- Curcumin inhibits the reaction [PDGFB protein results in increased phosphorylation of MAPK1 protein] (PMID 18784349)
- Curcumin inhibits the reaction [sodium arsenite results in decreased phosphorylation of MAPK1 protein] (PMID 29723552)
- Curcumin inhibits the reaction [Tetracaine results in increased phosphorylation of MAPK1 protein] (PMID 11981161)
- Curcumin results in decreased phosphorylation of and results in decreased activity of MAPK1 protein (PMID 17372590)
- tin protoporphyrin IX inhibits the reaction [Curcumin inhibits the reaction [PDGFB protein results in increased phosphorylation of MAPK1 protein]] (PMID 18784349)
- Curcumin analog inhibits the reaction [Rotenone results in increased phosphorylation of MAPK10 protein] (PMID 27535828)
- Curcumin inhibits the reaction [sodium arsenite results in increased expression of MAPK10 protein] (PMID 27966075)
- Curcumin inhibits the reaction [sodium arsenite results in increased phosphorylation of MAPK10 protein] (PMID 24952339)
- Curcumin inhibits the reaction [Corticosterone results in increased phosphorylation of MAPK3 protein] (PMID 19175364)
- Curcumin inhibits the reaction [Fructose results in increased phosphorylation of MAPK3 protein] (PMID 26713546)
- Curcumin inhibits the reaction [Lipopolysaccharides results in increased phosphorylation of MAPK3 protein] (PMID 16934299)
- Curcumin inhibits the reaction [PDGFB protein results in increased phosphorylation of MAPK3 protein] (PMID 18784349)
- Curcumin inhibits the reaction [sodium arsenite results in decreased phosphorylation of MAPK3 protein] (PMID 29723552)
- Curcumin inhibits the reaction [Tetracaine results in increased phosphorylation of MAPK3 protein] (PMID 11981161)
- Curcumin results in decreased phosphorylation of and results in decreased activity of MAPK3 protein (PMID 17372590)
- tin protoporphyrin IX inhibits the reaction [Curcumin inhibits the reaction [PDGFB protein results in increased phosphorylation of MAPK3 protein]] (PMID 18784349)
- Curcumin inhibits the reaction [Lipopolysaccharides results in increased phosphorylation of MAPK8 protein] (PMID 16934299)
- Curcumin inhibits the reaction [sodium arsenite results in increased expression of MAPK8 protein] (PMID 27966075)
- Curcumin inhibits the reaction [sodium arsenite results in increased phosphorylation of MAPK8 protein] (PMID 24952339)
- Curcumin inhibits the reaction [Tetracaine results in increased phosphorylation of MAPK8 protein] (PMID 11981161)
- Curcumin results in decreased phosphorylation of and results in decreased activity of MAPK8 protein (PMID 17372590)
- Curcumin inhibits the reaction [sodium arsenite results in increased expression of MAPK9 protein] (PMID 27966075)
- Curcumin inhibits the reaction [sodium arsenite results in increased phosphorylation of MAPK9 protein] (PMID 24952339)
- Curcumin inhibits the reaction [Tetracaine results in increased phosphorylation of MAPK9 protein] (PMID 11981161)
- Curcumin results in decreased phosphorylation of and results in decreased activity of MAPK9 protein (PMID 17372590)
- MIR206 affects the reaction [Curcumin results in decreased expression of SQSTM1 protein] (PMID 38764151)
- MIR206 affects the reaction [Curcumin results in decreased phosphorylation of MTOR protein] (PMID 38764151)
- Curcumin inhibits the reaction [Cyclosporine results in increased expression of MIR34A mRNA] (PMID 32569592)
- Curcumin inhibits the reaction [Acetaminophen results in increased expression of MIR802 mRNA] (PMID 33350580)
- Curcumin inhibits the reaction [Lamotrigine results in decreased expression of MKI67 protein] (PMID 38050455)
- Curcumin inhibits the reaction [Indomethacin results in decreased expression of MMP14 protein] (PMID 16934674)
- 2-chloro-5-nitrobenzanilide inhibits the reaction [Curcumin results in increased activity of MMP2 protein] (PMID 17531121)
- Curcumin inhibits the reaction [Hydrogen Peroxide results in decreased activity of MMP2 protein] (PMID 16934674)
- 2-chloro-5-nitrobenzanilide inhibits the reaction [Curcumin results in increased activity of MMP9 protein] (PMID 17531121)
- Curcumin inhibits the reaction [Ethanol results in increased expression of MMP9 mRNA] (PMID 17887948)
- [Zinc binds to Curcumin] inhibits the reaction [Acetic Acid results in increased expression of MMP9 mRNA] (PMID 23933360)
- Curcumin inhibits the reaction [Dinitrochlorobenzene results in decreased activity of MPO protein] (PMID 17373747)
- Curcumin inhibits the reaction [Indomethacin results in increased activity of MPO protein] (PMID 17351913)
- Curcumin inhibits the reaction [Methotrexate results in increased expression of MPO protein] (PMID 20885979)
- Curcumin inhibits the reaction [Thioacetamide results in increased expression of MPO protein] (PMID 32718261)
- Curcumin inhibits the reaction [Trinitrobenzenesulfonic Acid results in increased activity of MPO protein] (PMID 16804969, 16867261, 17276891)
- pomegranate fruit rind promotes the reaction [Curcumin inhibits the reaction [Thioacetamide results in increased expression of MPO protein]] (PMID 32718261)
- Curcumin inhibits the reaction [sodium arsenite results in increased expression of MT1 protein] (PMID 31199764)
- Curcumin affects the reaction [Mercuric Chloride results in increased expression of MT1A mRNA] (PMID 20229497)
- Curcumin affects the reaction [Mercuric Chloride results in increased expression of MT2A mRNA] (PMID 20229497)
- Curcumin inhibits the reaction [Gentamicins results in increased expression of MYBPC3 mRNA] (PMID 38056816)
- Curcumin inhibits the reaction [[boldenone undecylenate results in increased abundance of boldenone] which results in increased expression of MYD88 mRNA] (PMID 34719837)
- Curcumin inhibits the reaction [Trinitrobenzenesulfonic Acid results in increased expression of MYD88 protein] (PMID 19002562)
- carboxymethyl-chitosan analog promotes the reaction [Curcumin results in decreased expression of MYH7 mRNA] (PMID 26612707)
- Curcumin inhibits the reaction [Caffeine results in increased expression of MYH7 mRNA] (PMID 25093688)
- Curcumin promotes the reaction [KN 93 inhibits the reaction [Caffeine results in increased expression of MYH7 mRNA]] (PMID 25093688)
- KN 93 promotes the reaction [Curcumin inhibits the reaction [Caffeine results in increased expression of MYH7 mRNA]] (PMID 25093688)
- Curcumin inhibits the reaction [bisphenol A results in decreased expression of NES mRNA] (PMID 25963729)
- Curcumin inhibits the reaction [Gentamicins results in increased expression of NES mRNA] (PMID 38056816)
- Curcumin inhibits the reaction [bisphenol A results in decreased expression of NEUROD1 mRNA] (PMID 25963729)
- Curcumin inhibits the reaction [bisphenol A results in decreased expression of NEUROG1 mRNA] (PMID 25963729)
- 2-(4-morpholinyl)-8-phenyl-4H-1-benzopyran-4-one inhibits the reaction [Curcumin affects the localization of NFE2L2 protein] (PMID 17640564)
- Curcumin inhibits the reaction [Acetaminophen results in decreased expression of NFE2L2 mRNA] (PMID 33350580)
- Curcumin inhibits the reaction [Acetaminophen results in decreased expression of NFE2L2 protein] (PMID 33350580)
- Curcumin inhibits the reaction [aristolochic acid I results in decreased expression of NFE2L2 mRNA] (PMID 36037877)
- Curcumin inhibits the reaction [aristolochic acid I results in decreased expression of NFE2L2 protein] (PMID 36037877)
- Curcumin inhibits the reaction [decamethrin results in decreased expression of NFE2L2 protein] (PMID 31454128)
- Curcumin inhibits the reaction [Gentamicins results in decreased expression of NFE2L2 mRNA] (PMID 38056816)
- Curcumin inhibits the reaction [Ketamine results in decreased expression of NFE2L2 mRNA] (PMID 36305173)
- Curcumin inhibits the reaction [Ketamine results in decreased expression of NFE2L2 protein] (PMID 36305173)
- Curcumin inhibits the reaction [Ketamine results in decreased expression of NFE2L2 protein modified form] (PMID 36305173)
- Curcumin inhibits the reaction [maleic acid affects the expression of NFE2L2 protein] (PMID 25119790)
- Curcumin inhibits the reaction [Paraquat results in increased expression of NFE2L2 mRNA] (PMID 25169090)
- Curcumin inhibits the reaction [Paraquat results in increased expression of NFE2L2 protein] (PMID 25169090)
- Curcumin inhibits the reaction [sodium arsenite results in decreased expression of NFE2L2 protein] (PMID 24952339)
- Curcumin inhibits the reaction [Streptozocin affects the localization of NFE2L2 protein] (PMID 25541178)
- Curcumin inhibits the reaction [Thioacetamide results in decreased expression of NFE2L2 mRNA] (PMID 32718261)
- Curcumin promotes the reaction [Diethylhexyl Phthalate results in increased expression of NFE2L2 mRNA] (PMID 26361869)
- Curcumin promotes the reaction [[Mercuric Chloride results in increased abundance of Mercury] which results in increased expression of NFE2L2 mRNA] (PMID 27837179)
- Curcumin promotes the reaction [[Mercuric Chloride results in increased abundance of Mercury] which results in increased expression of NFE2L2 protein] (PMID 27837179)
- Curcumin results in increased expression of and affects the localization of NFE2L2 protein (PMID 31330227)
- NFE2L2 protein promotes the reaction [Curcumin results in increased activity of RELA protein] (PMID 18588981)
- pomegranate fruit rind promotes the reaction [Curcumin inhibits the reaction [Thioacetamide results in decreased expression of NFE2L2 mRNA]] (PMID 32718261)
- pyrazolanthrone inhibits the reaction [Curcumin affects the localization of NFE2L2 protein] (PMID 17640564)
- SB 203580 inhibits the reaction [Curcumin affects the localization of NFE2L2 protein] (PMID 17640564)
- [Sitagliptin Phosphate co-treated with Curcumin] inhibits the reaction [decamethrin results in decreased expression of NFE2L2 protein] (PMID 31454128)
- Curcumin inhibits the reaction [Ethanol promotes the reaction [Lipopolysaccharides results in increased activity of [RELA protein binds to NFKB1 protein]]] (PMID 17887948)
- Curcumin inhibits the reaction [Freund's Adjuvant results in increased phosphorylation of NFKB1 protein] (PMID 38056805)
- [Zinc binds to Curcumin] which affects the expression of NFKB1 mRNA (PMID 19589337)
- Curcumin analog inhibits the reaction [Copper Sulfate results in increased expression of NFKBIA mRNA] (PMID 30431687)
- Curcumin inhibits the reaction [Copper Sulfate results in increased expression of NFKBIA mRNA] (PMID 30431687)
- Curcumin inhibits the reaction [Freund's Adjuvant results in decreased expression of NFKBIA protein] (PMID 38056805)
- Curcumin inhibits the reaction [Fructose results in increased degradation of NFKBIA protein] (PMID 26713546)
- Curcumin inhibits the reaction [Lipopolysaccharides results in increased degradation of NFKBIA protein] (PMID 16934299)
- Curcumin inhibits the reaction [Lipopolysaccharides results in increased phosphorylation of NFKBIA protein] (PMID 35549587)
- Curcumin inhibits the reaction [Trinitrobenzenesulfonic Acid results in increased degradation of NFKBIA protein] (PMID 15793857)
- Curcumin inhibits the reaction [Lipopolysaccharides results in increased degradation of NFKBIB protein] (PMID 16934299)
- Chitosan promotes the reaction [Curcumin inhibits the reaction [fenpropathrin results in increased expression of NLRP3 mRNA]] (PMID 38369055)
- Curcumin inhibits the reaction [fenpropathrin results in increased expression of NLRP3 mRNA] (PMID 38369055)
- Curcumin promotes the reaction [Sildenafil Citrate results in increased expression of NOS1 mRNA] (PMID 17627722)
- Curcumin analog inhibits the reaction [Rotenone results in increased expression of NOS2 mRNA] (PMID 27535828)
- [Curcumin co-treated with Manganese] inhibits the reaction [Kainic Acid results in increased expression of NOS2 mRNA] (PMID 17827730)
- Curcumin inhibits the reaction [Acetaminophen results in increased expression of NOS2 mRNA] (PMID 33350580)
- Curcumin inhibits the reaction [Bleomycin results in increased expression of NOS2 mRNA] (PMID 17434272)
- Curcumin inhibits the reaction [Bleomycin results in increased expression of NOS2 protein] (PMID 17434272)
- Curcumin inhibits the reaction [Dinitrochlorobenzene results in decreased expression of NOS2 protein] (PMID 17373747)
- Curcumin inhibits the reaction [Doxorubicin results in increased expression of NOS2 protein] (PMID 29315967)
- Curcumin inhibits the reaction [Gentamicins results in increased expression of NOS2 protein] (PMID 38056816)
- Curcumin inhibits the reaction [Kainic Acid results in increased expression of NOS2 mRNA] (PMID 17827730)
- Curcumin inhibits the reaction [Lipopolysaccharides results in increased expression of NOS2 mRNA] (PMID 16934299, 18368483, 18838107)
- Curcumin inhibits the reaction [Lipopolysaccharides results in increased expression of NOS2 protein] (PMID 16934299)
- Curcumin inhibits the reaction [Sodium Selenite results in increased expression of NOS2 mRNA] (PMID 19481068)
- Curcumin inhibits the reaction [Sodium Selenite results in increased expression of NOS2 protein] (PMID 19481068)
- Curcumin inhibits the reaction [Streptozocin results in increased expression of NOS2 protein] (PMID 25541178)
- Curcumin inhibits the reaction [Thioacetamide results in increased expression of NOS2 protein] (PMID 32718261)
- pomegranate fruit rind promotes the reaction [Curcumin inhibits the reaction [Thioacetamide results in increased expression of NOS2 protein]] (PMID 32718261)
- Curcumin inhibits the reaction [Cyclosporine results in increased expression of NOX4 protein] (PMID 32569592)
- carboxymethyl-chitosan analog promotes the reaction [Curcumin results in decreased expression of NPPA mRNA] (PMID 26612707)
- Curcumin analog inhibits the reaction [Rotenone results in decreased expression of NQO1 mRNA] (PMID 27535828)
- Curcumin inhibits the reaction [Acetaminophen results in decreased expression of NQO1 mRNA] (PMID 33350580)
- Curcumin inhibits the reaction [aristolochic acid I results in decreased expression of NQO1 mRNA] (PMID 36037877)
- Curcumin inhibits the reaction [aristolochic acid I results in decreased expression of NQO1 protein] (PMID 36037877)
- Curcumin inhibits the reaction [Ketamine results in decreased expression of NQO1 mRNA] (PMID 36305173)
- Curcumin inhibits the reaction [Ketamine results in decreased expression of NQO1 protein] (PMID 36305173)
- Curcumin inhibits the reaction [Paraquat results in increased activity of NQO1 protein] (PMID 25169090)
- Curcumin inhibits the reaction [Cadmium Chloride results in increased export of NTN1 protein] (PMID 29421648)
- Curcumin inhibits the reaction [sodium arsenite results in decreased expression of NTRK2 protein] (PMID 29723552)
- Curcumin inhibits the reaction [Cisplatin results in decreased expression of OPA1 protein] (PMID 28698153)
- carboxymethyl-chitosan analog promotes the reaction [Curcumin results in decreased cleavage of PARP1 protein] (PMID 26612707)
- Curcumin inhibits the reaction [Streptozocin results in increased cleavage of PARP1 protein] (PMID 25541178)
- Curcumin inhibits the reaction [tert-Butylhydroperoxide results in increased cleavage of PARP1 protein] (PMID 15569404)
- Curcumin inhibits the reaction [bisphenol A results in decreased expression of PAX6 mRNA] (PMID 25963729)
- [Curcumin binds to carboxymethyl-chitosan analog] which results in decreased expression of PCNA protein (PMID 26612707)
- Curcumin inhibits the reaction [Carbon Tetrachloride results in increased expression of PDGFB protein] (PMID 18006644)
- Curcumin inhibits the reaction [Carbon Tetrachloride results in increased expression of PDGFRB mRNA] (PMID 18006644)
- Curcumin inhibits the reaction [Carbon Tetrachloride results in increased expression of PECAM1 mRNA] (PMID 23845850)
- Curcumin inhibits the reaction [Carbon Tetrachloride results in increased expression of PECAM1 protein] (PMID 23845850)
- Curcumin inhibits the reaction [Carbon Tetrachloride results in increased expression of PGF mRNA] (PMID 23845850)
- Curcumin inhibits the reaction [Cisplatin results in increased expression of PINK1 protein] (PMID 28698153)
- Curcumin inhibits the reaction [bisphenol A results in decreased expression of PORCN mRNA] (PMID 25963729)
- 2-chloro-5-nitrobenzanilide inhibits the reaction [Curcumin results in increased expression of PPARG mRNA] (PMID 17531121)
- 2-chloro-5-nitrobenzanilide inhibits the reaction [Curcumin results in increased expression of PPARG protein] (PMID 17531121)
- bisphenol A diglycidyl ether inhibits the reaction [Curcumin inhibits the reaction [Lipopolysaccharides results in decreased activity of PPARG protein]] (PMID 29480285)
- Buthionine Sulfoximine inhibits the reaction [Curcumin results in increased expression of PPARG mRNA] (PMID 17602960)
- Buthionine Sulfoximine inhibits the reaction [Curcumin results in increased expression of PPARG protein] (PMID 17602960)
- Curcumin inhibits the reaction [Carbon Tetrachloride results in decreased expression of PPARG mRNA] (PMID 18006644)
- Curcumin inhibits the reaction [Lamotrigine results in decreased expression of PPARG protein] (PMID 38050455)
- Curcumin inhibits the reaction [Lipopolysaccharides results in decreased activity of PPARG protein] (PMID 29480285)
- Curcumin inhibits the reaction [[SMAD4 protein binds to SMAD3 protein] which binds to PPARG promoter] (PMID 16959952)
- Curcumin inhibits the reaction [TGFB1 protein results in decreased expression of PPARG mRNA] (PMID 16959952)
- Curcumin inhibits the reaction [Trinitrobenzenesulfonic Acid results in decreased expression of PPARG mRNA] (PMID 16782535)
- Curcumin inhibits the reaction [Trinitrobenzenesulfonic Acid results in decreased expression of PPARG protein] (PMID 16782535)
- Curcumin inhibits the reaction [[Cadmium Chloride results in increased abundance of Cadmium] which results in decreased expression of PPARGC1A protein] (PMID 38841432)
- Curcumin inhibits the reaction [[Lipopolysaccharides co-treated with Tobacco Smoke Pollution] results in decreased expression of PPARGC1A mRNA] (PMID 28951138)
- Curcumin inhibits the reaction [[Lipopolysaccharides co-treated with Tobacco Smoke Pollution] results in decreased expression of PPARGC1A protein] (PMID 28951138)
- Curcumin inhibits the reaction [Potassium Dichromate results in decreased expression of PPARGC1A protein] (PMID 32980475)
- Curcumin inhibits the reaction [sodium arsenite results in increased phosphorylation of PPP1CA protein] (PMID 27966075)
- Curcumin inhibits the reaction [sodium arsenite results in decreased phosphorylation of PPP1R1B protein] (PMID 27966075)
- Curcumin results in increased phosphorylation of and results in increased degradation of PRKCD protein (PMID 19161989)
- Curcumin inhibits the reaction [Fructose results in increased phosphorylation of PRKCQ protein] (PMID 26713546)
- Curcumin inhibits the reaction [Cisplatin results in increased expression of PRKN protein] (PMID 28698153)
- [Arsenic Trioxide co-treated with Curcumin] inhibits the reaction [Cisplatin results in increased expression of PTCH1 mRNA] (PMID 31612257)
- Curcumin inhibits the reaction [Cisplatin results in increased expression of PTCH1 mRNA] (PMID 31612257)
- [Curcumin co-treated with Azoxymethane] results in increased expression of PTGS2 mRNA (PMID 17190766)
- [Curcumin co-treated with Manganese] inhibits the reaction [Kainic Acid results in increased expression of PTGS2 mRNA] (PMID 17827730)
- Curcumin inhibits the reaction [Carbon Tetrachloride results in increased expression of PTGS2 mRNA] (PMID 23845850)
- Curcumin inhibits the reaction [Doxorubicin results in increased expression of PTGS2 protein] (PMID 29315967)
- Curcumin inhibits the reaction [Freund's Adjuvant results in increased expression of PTGS2 protein] (PMID 38056805)
- Curcumin inhibits the reaction [Fructose results in increased expression of PTGS2 protein] (PMID 26713546)
- Curcumin inhibits the reaction [Gentamicins results in increased expression of PTGS2 protein] (PMID 38056816)
- Curcumin inhibits the reaction [Lipopolysaccharides results in increased expression of PTGS2 mRNA] (PMID 18368483)
- Curcumin inhibits the reaction [Quartz results in increased expression of PTGS2 mRNA] (PMID 18001810)
- Curcumin inhibits the reaction [Trinitrobenzenesulfonic Acid results in increased expression of PTGS2 mRNA] (PMID 16782535, 16804969)
- Curcumin inhibits the reaction [Trinitrobenzenesulfonic Acid results in increased expression of PTGS2 protein] (PMID 16782535, 16804969)
- Curcumin inhibits the reaction [VIP protein results in increased expression of PTGS2 protein] (PMID 17434257)
- Curcumin inhibits the reaction [Doxorubicin results in increased expression of RAC1 mRNA] (PMID 34047412)
- 2-chloro-5-nitrobenzanilide inhibits the reaction [Curcumin results in decreased expression of RELA protein] (PMID 17531121)
- Chitosan promotes the reaction [Curcumin inhibits the reaction [fenpropathrin results in increased expression of RELA mRNA]] (PMID 38369055)
- [Curcumin binds to carboxymethyl-chitosan analog] which results in decreased expression of and results in decreased phosphorylation of RELA protein (PMID 26612707)
- Curcumin inhibits the reaction [[boldenone undecylenate results in increased abundance of boldenone] which results in increased expression of RELA protein] (PMID 34719837)
- Curcumin inhibits the reaction [[Copper Sulfate results in increased abundance of Copper] which results in increased expression of RELA protein] (PMID 34577062)
- Curcumin inhibits the reaction [Doxorubicin results in increased expression of RELA protein] (PMID 34047412)
- Curcumin inhibits the reaction [fenpropathrin results in increased expression of RELA mRNA] (PMID 38369055)
- Curcumin inhibits the reaction [Gentamicins results in increased expression of RELA mRNA] (PMID 38056816)
- Curcumin inhibits the reaction [Lipopolysaccharides affects the localization of RELA protein] (PMID 20885979)
- Curcumin inhibits the reaction [Lipopolysaccharides results in increased activity of RELA protein] (PMID 16934299)
- Curcumin inhibits the reaction [Lipopolysaccharides results in increased phosphorylation of RELA protein] (PMID 35549587)
- Curcumin inhibits the reaction [Streptozocin affects the localization of RELA protein] (PMID 25541178)
- Curcumin inhibits the reaction [Thioacetamide results in increased expression of RELA protein] (PMID 32718261)
- Curcumin results in increased expression of and results in increased activity of RELA protein (PMID 18389075)
- pomegranate fruit rind promotes the reaction [Curcumin inhibits the reaction [Thioacetamide results in increased expression of RELA protein]] (PMID 32718261)
- Curcumin inhibits the reaction [bisphenol A results in decreased expression of RELN mRNA] (PMID 25963729)
- Curcumin inhibits the reaction [TNF protein results in increased expression of SELE protein] (PMID 18565277)
- Curcumin inhibits the reaction [TNF protein results in increased expression of SELP protein] (PMID 18565277)
- Curcumin inhibits the reaction [Thioacetamide results in increased expression of SERPINH1 mRNA] (PMID 24704557)
- Curcumin inhibits the reaction [bisphenol A results in increased expression of SFRP2 mRNA] (PMID 25963729)
- [Arsenic Trioxide co-treated with Curcumin] inhibits the reaction [Cisplatin results in increased expression of SHH mRNA] (PMID 31612257)
- Curcumin inhibits the reaction [Cisplatin results in increased expression of SHH mRNA] (PMID 31612257)
- Curcumin inhibits the reaction [Glucose results in increased expression of SIM2 mRNA] (PMID 23333261)
- Curcumin inhibits the reaction [Glucose results in increased expression of SIM2 protein] (PMID 23333261)
- Curcumin inhibits the reaction [aristolochic acid I results in decreased expression of SIRT1 mRNA] (PMID 36037877)
- Curcumin inhibits the reaction [aristolochic acid I results in decreased expression of SIRT1 protein] (PMID 36037877)
- Curcumin inhibits the reaction [Cyclosporine results in decreased expression of SIRT1 protein] (PMID 32569592)
- Curcumin inhibits the reaction [[Cadmium Chloride results in increased abundance of Cadmium] which results in decreased expression of SIRT3 protein] (PMID 38841432)
- Curcumin inhibits the reaction [Cisplatin results in decreased expression of and results in decreased activity of SIRT3 protein] (PMID 28698153)
- Curcumin inhibits the reaction [[Lipopolysaccharides co-treated with Tobacco Smoke Pollution] results in decreased expression of SIRT3 mRNA] (PMID 28951138)
- Curcumin inhibits the reaction [[Lipopolysaccharides co-treated with Tobacco Smoke Pollution] results in decreased expression of SIRT3 protein] (PMID 28951138)
- Curcumin inhibits the reaction [sodium arsenite results in decreased expression of SLC18A2 protein] (PMID 27966075)
- Curcumin inhibits the reaction [Streptozocin results in decreased expression of SLC1A3 mRNA] (PMID 23267840)
- Curcumin inhibits the reaction [Streptozocin results in decreased expression of SLC2A2 protein] (PMID 25541178)
- Curcumin inhibits the reaction [Tobacco Smoke Pollution results in decreased expression of SLC7A11 protein] (PMID 34787501)
- Curcumin inhibits the reaction [Thioacetamide results in increased phosphorylation of SMAD3 protein] (PMID 32718261)
- pomegranate fruit rind promotes the reaction [Curcumin inhibits the reaction [Thioacetamide results in increased phosphorylation of SMAD3 protein]] (PMID 32718261)
- [Arsenic Trioxide co-treated with Curcumin] inhibits the reaction [Cisplatin results in increased expression of SMO mRNA] (PMID 31612257)
- Curcumin inhibits the reaction [Cisplatin results in increased expression of SMO mRNA] (PMID 31612257)
- [Curcumin co-treated with Vitamin E] inhibits the reaction [Thyroxine results in decreased expression of SOD1 mRNA] (PMID 19914224)
- [Curcumin co-treated with Vitamin E] inhibits the reaction [Thyroxine results in increased activity of SOD1 protein] (PMID 19914224)
- [Curcumin co-treated with Vitamin E] promotes the reaction [Thyroxine results in decreased activity of SOD1 protein] (PMID 19914224)
- Curcumin inhibits the reaction [aristolochic acid I results in decreased activity of SOD1 protein] (PMID 36037877)
- Curcumin inhibits the reaction [Thyroxine results in decreased expression of SOD1 mRNA] (PMID 19914224)
- Curcumin inhibits the reaction [Thyroxine results in increased activity of SOD1 protein] (PMID 19914224)
